Pathway: polypeptide chain elongation
Organism: Shewanella putrefaciens (strain CN-32 / ATCC BAA-453)

Class: Protein biosynthesis

Member: Elongation factor P, gene efp (Sputcn32_1875), UniProt A4Y6L5
  Location: Cytoplasm
  Function: Involved in peptide bond synthesis. Stimulates efficient translation and peptide-bond synthesis on native or reconstituted 70S ribosomes in vitro. Probably functions indirectly by altering the affinity of the ribosome for aminoacyl-tRNA, thus increasing their reactivity as acceptors for peptidyl transferase.
  Evidence for the pathway: by sequence model
